Organism: Pseudomonas aeruginosa PAO1
Source: PAMDB

Proteins
Ferrochelatase (hemH, PA4655); Glutamate-1-semialdehyde 2,1-aminomutase (hemL, PA3977); Glutamyl-tRNA reductase (hemA, PA4666); probable ATP-binding component of ABC transporter (PA2350); Coproporphyrinogen-III oxidase, aerobic (hemF, PA0024); Porphobilinogen deaminase (hemC, PA5260); probable cytochrome c oxidase assembly factor (PA0113); Siroheme synthase (cysG, PA2611); Uroporphyrinogen decarboxylase (hemE, PA5034)

Metabolites
Adenosine diphosphate; Oxygen; Phosphate; NADH; Carbon dioxide; 5'-Deoxyadenosine; Water; NADP; Coproporphyrinogen I; NADPH; Uroporphyrinogen I; Protoporphyrin IX; Porphobilinogen; Pyrophosphate; Hydrogen peroxide; Ammonium; Adenosine monophosphate; Hydrogen Ion; Adenosine triphosphate; Sodium; Fe2+; L-Methionine; NAD; S-Adenosylhomocysteine; Farnesyl pyrophosphate; Uroporphyrinogen III; Protoporphyrinogen IX; Hydroxymethylbilane; 5-Aminolevulinic acid; Heme O; S-Adenosylmethionine; L-Glutamic acid; Coproporphyrinogen III

Pathway: Porphyrin metabolism